Organism: Coxiella burnetii (strain CbuK_Q154) (Coxiella burnetii (strain Q154))

Sub-pathway: succinate from succinyl-CoA (ligase route)
Step 1 of 1: Succinate--CoA ligase [ADP-forming] subunit beta, gene sucC (CbuK_1469), UniProt B6J8N7, EC 6.2.1.5
  succinyl-CoA + ADP + phosphate => succinate + ATP + CoA [RHEA:17661]
  succinyl-CoA + GDP + phosphate => GTP + succinate + CoA [RHEA:22120]
  Cofactors: Mg(2+)
  Function: Succinyl-CoA synthetase functions in the citric acid cycle (TCA), coupling the hydrolysis of succinyl-CoA to the synthesis of either ATP or GTP and thus represents the only step of substrate-level phosphorylation in the TCA. The beta subunit provides nucleotide specificity of the enzyme and binds the substrate succinate, while the binding sites for coenzyme A and phosphate are found in the alpha subunit.
  Evidence for the pathway: by sequence model

Pathway: tricarboxylic acid cycle (carbohydrate metabolism) in Coxiella burnetii (strain CbuK_Q154) (Coxiella burnetii (strain Q154)).
